Type: protein
Organism: Homo sapiens

Curated causal relations that act on it:
- ABL1 (Tyrosine-protein kinase ABL1) down-regulates the activity of [this protein] by phosphorylation at Tyr193 (NVDDSKEyFSKHN).
  Evidence (PMID 20178744; in vitro): Inactivation of peroxiredoxin I by phosphorylation allows localized H(2)O(2) accumulation for cell signaling. To determine whether Prxs are phosphorylated, we subjected recombinant human PrxI and II to an in vitro kinase assay with two nonreceptor PTKs, Lck and Abl, in the presence of [γ-32P]ATP. Both PTKs phosphorylated PrxI and PrxII. Phosphorylation of the wild-type protein was detected, whereas that of the Y194F mutant was not (Figure 1B), indicating that Tyr194 is the only site of tyrosine phosphorylation.
- LCK (Tyrosine-protein kinase Lck) down-regulates the activity of [this protein] by phosphorylation at Tyr193 (NVDDSKEyFSKHN).
  Evidence (PMID 20178744; in vitro): Inactivation of peroxiredoxin I by phosphorylation allows localized H(2)O(2) accumulation for cell signaling. To determine whether Prxs are phosphorylated, we subjected recombinant human PrxI and II to an in vitro kinase assay with two nonreceptor PTKs, Lck and Abl, in the presence of [γ-32P]ATP. Both PTKs phosphorylated PrxI and PrxII. Phosphorylation of the wild-type protein was detected, whereas that of the Y194F mutant was not (Figure 1B), indicating that Tyr194 is the only site of tyrosine phosphorylation.

Regulated entity: PRDX2
Identifier: P32119
Protein name: Peroxiredoxin-2